Compound: 11-o-Galloylbergenin
KEGG compound C17520

Properties:
- Formula: C21H20O13
- Exact mass: 480.0904
- Mol weight: 480.3757

Cross-references:
- PubChem: 96023865
- ChEBI: 81153
- NIKKAJI: J532.061E
